A mathematical model (Homo sapiens)

Compartments: compartment (size 1) NCIT:C13413

Species
- Cancer Stem Cell S: symbol Cancer_Stem_Cell_S; initial 1000; NCIT:C34447; EFO:0000181; NCIT:C68706
- IL-6, Cell bound IL-6R complex on S: symbol IL_6__Cell_bound_IL_6R_complex_on_S; initial 0; NCIT:C18106; UniProt P05231 IL6; NCIT:C20451; NCIT:C68706
- Progenitor tumor cell E: symbol Progenitor_tumor_cell_E; initial 0.01; EFO:0000181; NCIT:C34447; NCIT:C42609
- Differentiated tumor cell D: symbol Differentiated_tumor_cell_D; initial 0.01; EFO:0000181; NCIT:C34447; UniProt P05231 IL6; EFO:0002954
- IL-6, Cell bound IL-6R complex on E: symbol IL_6__Cell_bound_IL_6R_complex_on_E; initial 0; NCIT:C20451; NCIT:C18106; UniProt P05231 IL6; NCIT:C42609
- IL-6, Cell bound IL-6R complex on D: symbol IL_6__Cell_bound_IL_6R_complex_on_D; initial 0; NCIT:C20451; UniProt P05231 IL6; NCIT:C18106; EFO:0002954
- IL-6 (L): symbol IL_6__L; initial 0; NCIT:C20451
- IL-6R on S: symbol IL_6R_on_S; initial 1; NCIT:C18106; UniProt P08887 IL6R; NCIT:C20451; NCIT:C68706
- IL-6R on E: symbol IL_6R_on_E; initial 1; NCIT:C20451; NCIT:C18106; UniProt P08887 IL6R; NCIT:C42609
- IL-6R on D: symbol IL_6R_on_D; initial 1; NCIT:C20451; NCIT:C18106; UniProt P08887 IL6R; EFO:0002954
- tumor: initial 1000.02; fixed

Reactions
1. Cancer Stem cell S self-renewal: (nothing) => Cancer Stem Cell S
   rate = compartment * Function_for_S_self_renewal(alpha_S, P_S, Cancer_Stem_Cell_S)
   GO:0017145
2. Cancer Stem Cell S death: Cancer Stem Cell S => (nothing)
   rate = compartment * Function_for_S_death(delta_S, Cancer_Stem_Cell_S, gamma_S, phi_S)
   GO:0008219
3. Amplified Stem Cell differentiation: (nothing) => Progenitor tumor cell E
   modifier: Cancer Stem Cell S (raises the rate)
   rate = compartment * Function_for_amplified_S_differentiation(A_in, alpha_S, P_S, Cancer_Stem_Cell_S)
   GO:0048863
4. Progenitor Cell E differentiation: Progenitor tumor cell E => (nothing)
   rate = compartment * Function_for_Progenitor_Cell_E_differentiation(alpha_E, Progenitor_tumor_cell_E)
   GO:0048863
5. Progenitor Cell E death: Progenitor tumor cell E => (nothing)
   rate = compartment * Function_for_Progenitor_Cell_E_death(delta_E, Progenitor_tumor_cell_E, gamma_E, phi_E)
   GO:0008219
6. Progenitor Cell differentiation form D: (nothing) => Differentiated tumor cell D
   modifier: Progenitor tumor cell E (raises the rate)
   rate = compartment * Function_for_Progenitor_Cell_E_differentiation_form_D(A_out, alpha_E, Progenitor_tumor_cell_E)
   GO:0048863
7. Differentiated Cell D death: Differentiated tumor cell D => (nothing)
   rate = compartment * Function_for_Differentiated_cell_D_death(delta_D, Differentiated_tumor_cell_D, gamma_D, phi_D)
   GO:0008219
8. IL6 binding to stem cells: IL-6 (L) + IL-6R on S => (nothing)
   modifiers: IL-6 (L), IL-6R on S
   rate = compartment * Function_for_IL6_binding_to_stem_cells(K_f, IL_6__L, IL_6R_on_S)
   GO:0019981
9. IL6 dissociation from stem cells: IL-6, Cell bound IL-6R complex on S => IL-6 (L) + IL-6R on S
   modifier: IL-6, Cell bound IL-6R complex on S
   rate = compartment * Function_for_IL6_dissociation_from_stem_cells(K_r, IL_6__Cell_bound_IL_6R_complex_on_S)
10. IL6 binding to progenitor cells: IL-6 (L) + IL-6R on E => (nothing)
   modifiers: IL-6 (L), IL-6R on E
   rate = compartment * Function_for_IL6_binding_to_progenitor_cells(K_f, IL_6__L, IL_6R_on_E)
   GO:0019981
11. IL6 dissociation from progenitor cells: IL-6, Cell bound IL-6R complex on E => IL-6 (L) + IL-6R on E
   modifier: IL-6, Cell bound IL-6R complex on E
   rate = compartment * Function_for_IL6_dissociation_from_progenitor_cells(K_r, IL_6__Cell_bound_IL_6R_complex_on_E)
12. IL6 binding to differentiated cells: IL-6 (L) + IL-6R on D => (nothing)
   modifiers: IL-6 (L), IL-6R on D
   rate = compartment * Function_for_IL6_binding_to_differentiated_cells(K_f, IL_6__L, IL_6R_on_D)
   GO:0019981
13. IL6 dissociation from differentiated cells: IL-6, Cell bound IL-6R complex on D => IL-6 (L) + IL-6R on D
   modifier: IL-6, Cell bound IL-6R complex on D
   rate = compartment * Function_for_IL6_dissociation_from_differentiated_cells(IL_6__Cell_bound_IL_6R_complex_on_D, K_r)
14. IL6 natural decay: IL-6 (L) => (nothing)
   rate = compartment * Function_for_IL6_natural_decay(lambda, IL_6__L)
15. IL6 Production by tumor cells: (nothing) => IL-6 (L)
   modifiers: Cancer Stem Cell S (raises the rate), Progenitor tumor cell E (raises the rate), Differentiated tumor cell D (raises the rate)
   rate = compartment * Function_for_IL6_Production_by_tumor_cells(rho, Cancer_Stem_Cell_S, Progenitor_tumor_cell_E, Differentiated_tumor_cell_D)
16. Recycling of Receptors_S: IL-6, Cell bound IL-6R complex on S => IL-6R on S
   modifier: IL-6, Cell bound IL-6R complex on S
   rate = compartment * Function_for_recycling_of_Receptor_S(K_p, IL_6__Cell_bound_IL_6R_complex_on_S)
   GO:0007049
17. Recycling of Receptors_E: IL-6, Cell bound IL-6R complex on E => IL-6R on E
   modifier: IL-6, Cell bound IL-6R complex on E
   rate = compartment * Function_for_recycling_of_Receptor_E(K_p, IL_6__Cell_bound_IL_6R_complex_on_E)
   GO:0007049
18. Recycling of Receptors_D: IL-6, Cell bound IL-6R complex on D => IL-6R on D
   modifier: IL-6, Cell bound IL-6R complex on D
   rate = compartment * Function_for_recycling_of_Receptor_D(K_p, IL_6__Cell_bound_IL_6R_complex_on_D)
   GO:0007049
19. Generation of new R_S via cell proliferation: (nothing) => IL-6R on S
   rate = compartment * Function_for_Generation_of_new_R_S_via_cell_proliferation(R_Ts, P_phiS)
20. Generation of new R_E via cell proliferation: (nothing) => IL-6R on E
   rate = compartment * Function_for_Generation_of_new_R_E_via_cell_proliferation(R_Te, P_etaE)
21. Generation of new R_D via cell proliferation: (nothing) => IL-6R on D
   rate = compartment * Function_for_Generation_of_new_R_D_via_cell_proliferation(R_Td, P_DD)
22. Loss of Receptors_S  via cell death: IL-6R on S => (nothing)
   modifier: IL-6, Cell bound IL-6R complex on S (lowers the rate)
   rate = compartment * Function_for_Loss_of_RS_via_cell_death(IL_6R_on_S, R_Ts, D_phiS, IL_6__Cell_bound_IL_6R_complex_on_S)
   GO:0008219
23. Loss of Receptors_E via cell death: IL-6R on E => (nothing)
   modifier: IL-6, Cell bound IL-6R complex on E (lowers the rate)
   rate = compartment * Function_for_Loss_of_RE_via_cell_death(IL_6R_on_E, R_Te, D_etaE, IL_6__Cell_bound_IL_6R_complex_on_E)
   GO:0008219
24. Loss of Receptors_D via cell death: IL-6R on D => (nothing)
   modifier: IL-6, Cell bound IL-6R complex on D (lowers the rate)
   rate = compartment * Function_for_Loss_of_RD_via_cell_death(IL_6R_on_D, R_Td, D_DD, IL_6__Cell_bound_IL_6R_complex_on_D)
   GO:0008219
25. Loss of C_S via cell death: IL-6, Cell bound IL-6R complex on S => (nothing)
   modifier: IL-6R on S (lowers the rate)
   rate = compartment * Function_for_Loss_of_C_S_via_cell_death(IL_6__Cell_bound_IL_6R_complex_on_S, R_Ts, D_phiS, IL_6R_on_S)
   GO:0008219
26. Loss of C_E via cell death: IL-6, Cell bound IL-6R complex on E => (nothing)
   modifier: IL-6R on E (lowers the rate)
   rate = compartment * Function_for_Loss_of_C_E_via_cell_death(IL_6__Cell_bound_IL_6R_complex_on_E, R_Te, D_etaE, IL_6R_on_E)
   GO:0008219
27. Loss of C_D via cell death: IL-6, Cell bound IL-6R complex on D => (nothing)
   modifier: IL-6R on D (lowers the rate)
   rate = compartment * Function_for_Loss_of_C_D_via_cell_death(IL_6__Cell_bound_IL_6R_complex_on_D, R_Td, D_DD, IL_6R_on_D)
   GO:0008219
28. IL6 binding to R_S: (nothing) => IL-6, Cell bound IL-6R complex on S
   modifiers: IL-6 (L) (raises the rate), IL-6R on S (raises the rate)
   rate = compartment * Function_for_IL6_binding_to_stem_cells(K_f, IL_6__L, IL_6R_on_S)
   GO:0005138
29. IL6 binding to R_E: (nothing) => IL-6, Cell bound IL-6R complex on E
   modifiers: IL-6 (L) (raises the rate), IL-6R on E (raises the rate)
   rate = compartment * Function_for_IL6_binding_to_progenitor_cells(K_f, IL_6__L, IL_6R_on_E)
   GO:0005138
30. IL6 binding to R_D: (nothing) => IL-6, Cell bound IL-6R complex on D
   modifiers: IL-6 (L) (raises the rate), IL-6R on D (raises the rate)
   rate = compartment * Function_for_IL6_binding_to_differentiated_cells(K_f, IL_6__L, IL_6R_on_D)
   GO:0005138

Rules and equations
- tumor = Cancer_Stem_Cell_S + Differentiated_tumor_cell_D + Progenitor_tumor_cell_E
- phi_S = IL_6__Cell_bound_IL_6R_complex_on_S / (R_Ts * Cancer_Stem_Cell_S)
- delta_S = 1.5 * alpha_S * Pstar_Smin
- alpha_E = ln(2) / 1.04
- R_Te = R_Ts / 8
- R_Td = R_Ts / 8
- phi_E = IL_6__Cell_bound_IL_6R_complex_on_E / (R_Te * Progenitor_tumor_cell_E)
- phi_D = IL_6__Cell_bound_IL_6R_complex_on_D / (R_Td * Differentiated_tumor_cell_D)
- P_Smin = myu * (P_Smax - Pstar_Smin) * phi_S + Pstar_Smin
- P_S = (P_Smax - P_Smin) * P_Ns^n / (P_Ns^n + Cancer_Stem_Cell_S^n) + P_Smin
- P_phiS = alpha_S * P_S * Cancer_Stem_Cell_S
- P_etaE = A_in * alpha_S * (1 - P_S) * Cancer_Stem_Cell_S - alpha_E * Progenitor_tumor_cell_E
- P_DD = A_out * alpha_E * Progenitor_tumor_cell_E
- D_phiS = delta_S * Cancer_Stem_Cell_S / (1 + gamma_S * phi_S)
- D_etaE = delta_E * Progenitor_tumor_cell_E / (1 + gamma_E * phi_E)
- D_DD = delta_D * Differentiated_tumor_cell_D / (1 + gamma_D * phi_D)

Functions
- Function_for_S_self_renewal(alpha_S, P_S, S) = alpha_S * P_S * S
- Function_for_S_death(delta_S, S, gamma_S, phi_S) = delta_S * S / (1 + gamma_S * phi_S)
- Function_for_amplified_S_differentiation(A_in, alpha_S, P_S, S) = A_in * alpha_S * (1 - P_S) * S
- Function_for_Progenitor_Cell_E_differentiation(alpha_E, E) = alpha_E * E
- Function_for_Progenitor_Cell_E_death(delta_E, E, gamma_E, phi_E) = delta_E * E / (1 + gamma_E * phi_E)
- Function_for_Progenitor_Cell_E_differentiation_form_D(A_out, alpha_E, E) = A_out * alpha_E * E
- Function_for_Differentiated_cell_D_death(delta_D, D, gamma_D, phi_D) = delta_D * D / (1 + gamma_D * phi_D)
- Function_for_IL6_binding_to_stem_cells(k_f, L, R_S) = k_f * L * R_S
- Function_for_IL6_dissociation_from_stem_cells(K_r, C_S) = K_r * C_S
- Function_for_IL6_binding_to_progenitor_cells(K_f, L, R_E) = K_f * L * R_E
- Function_for_IL6_dissociation_from_progenitor_cells(K_r, C_E) = K_r * C_E
- Function_for_IL6_binding_to_differentiated_cells(K_f, L, R_D) = K_f * L * R_D
- Function_for_IL6_dissociation_from_differentiated_cells(C_D, K_r) = K_r * C_D
- Function_for_IL6_natural_decay(lambda_L, L) = lambda_L * L
- Function_for_IL6_Production_by_tumor_cells(rho, S, E, D) = rho * (S + E + D)
- Function_for_recycling_of_Receptor_S(K_p, C_S) = K_p * C_S
- Function_for_recycling_of_Receptor_E(K_P, C_E) = K_P * C_E
- Function_for_recycling_of_Receptor_D(K_p, C_D) = K_p * C_D
- Function_for_Generation_of_new_R_S_via_cell_proliferation(R_Ts, P_phiS) = R_Ts * P_phiS
- Function_for_Generation_of_new_R_E_via_cell_proliferation(R_Te, P_etaE) = R_Te * P_etaE
- Function_for_Generation_of_new_R_D_via_cell_proliferation(R_Td, P_DD) = R_Td * P_DD
- Function_for_Loss_of_RS_via_cell_death(R_S, R_Ts, D_phiS, C_S) = R_S * R_Ts * D_phiS / (R_S + C_S)
- Function_for_Loss_of_RE_via_cell_death(R_E, R_Te, D_etaE, C_E) = R_E * R_Te * D_etaE / (R_E + C_E)
- Function_for_Loss_of_RD_via_cell_death(R_D, R_Td, D_DD, C_D) = R_D * R_Td * D_DD / (R_D + C_D)
- Function_for_Loss_of_C_S_via_cell_death(C_S, R_Ts, D_phiS, R_S) = C_S * R_Ts * D_phiS / (R_S + C_S)
- Function_for_Loss_of_C_E_via_cell_death(C_E, R_Te, D_etaE, R_E) = C_E * R_Te * D_etaE / (R_E + C_E)
- Function_for_Loss_of_C_D_via_cell_death(C_D, R_Td, D_DD, R_D) = C_D * R_Td * D_DD / (R_D + C_D)

Parameters
alpha_S = 0.6 1/d; R_Ts = 1.66e-06 fmol; gamma_S = 2.38; A_in = 2; A_out = 2; Pstar_Smin = 0.014; P_Smax = 0.9; delta_D = 0.0612 1/d; delta_E = 0.0612 1/d; n = 2.6; myu = 0.04; P_Ns = 728455
gamma_E = 2.38; gamma_D = 2.38; K_f = 2.35 1/(fmol*d); K_r = 2.24 1/d; lambda = 0.4152 1/d; rho = 7e-07 fmol/d; K_p = 24.95 1/d

This is Nazari2018 - IL6 mediated stem cell driven tumor growth and targeted treatment (BioModels BIOMD0000000819).

Organism: Homo sapiens
Publication: PMID 29351275
Annotated as: EFO:0000311, EFO:0000181, NCIT:C34447, NCIT:C20451, NCIT:C68706

This a model from the article: A mathematical model for IL-6-mediated, stem cell driven tumor growth and targeted treatment
Fereshteh Nazari, Alexander T. Pearson, Jacques Eduardo Nor, Trachette L. Jackson. PloS Computational Biology, 2018 Jan.
Abstract: Targeting key regulators of the cancer stem cell phenotype to overcome their critical influence on tumor growth is a promising new strategy for cancer treatment. Here we present a modeling framework that operates at both the cellular and molecular levels, for investigating IL-6 mediated, cancer stem cell driven tumor growth and targeted treatment with anti-IL6 antibodies. Our immediate goal is to quantify the influence of IL-6 on cancer stem cell self-renewal and survival, and to characterize the subsequent impact on tumor growth dynamics. By including the molecular details of IL-6 binding, we are able to quantify the temporal changes in fractional occupancies of bound receptors and their influence on tumor volume. There is a strong correlation between the model output and experimental data for primary tumor xenografts. We also used the model to predict tumor response to administration of the humanized IL-6R monoclonal antibody, tocilizumab (TCZ), and we found that as little as 1mg/kg of TCZ administered weekly for 7 weeks is sufficient to result in tumor reduction and a sustained deceleration of tumor growth.
Author Summary: A small population of cancer stem cells that share many of the biological characteristics of normal adult stem cells are believed to initiate and sustain tumor growth for a wide variety of malignancies. Growth and survival of these cancer stem cells is highly influenced by tumor micro-environmental factors and molecular signaling initiated by cytokines and growth factors. This work focuses on quantifying the influence of IL-6, a pleiotropic cytokine secreted by a variety of cell types, on cancer stem cell self-renewal and survival. We present a mathematical model for IL-6 mediated, cancer stem cell driven tumor growth that operates at the following levels: (1) the molecular level—capturing cell surface dynamics of receptor-ligand binding and receptor activation that lead to intra-cellular signal transduction cascades; and (2) the cellular level—describing tumor growth, cellular composition, and response to treatments targeted against IL-6.